cebpa (ZFIN:ZDB-GENE-020111-2)
Organism: Danio rerio
Type: Gene Ontology causal activity model

Annotated activities:
- cebpa has DNA binding [PMID 17258072]
- cebpa has DNA-binding transcription factor activity [PMID 17258072]
- cebpa acts causally upstream of or within myeloid leukocyte differentiation [PMID 27751705]
- cebpa acts causally upstream of or within neutrophil differentiation [PMID 27751705]
- cebpa acts causally upstream of or within hematopoietic stem cell migration [PMID 21828130]
- cebpa acts causally upstream of or within liver development [PMID 26511037]
- cebpa acts causally upstream of or within definitive hemopoiesis [PMID 25757417]
- cebpa acts causally upstream of or within hemopoiesis [PMID 17258072]
- cebpa acts causally upstream of or within primitive hemopoiesis [PMID 21828130]